ACE inhibitor pathway
Organism: Rattus norvegicus. WikiPathways WP557.
Classified as: ACE inhibitor drug pathway

The renin-angiotensin-aldosterone system (RAAS) is central to the control of blood pressure and the target of several types of anti-hypertensive drugs. This pathway depicts a simplified representation of the pharmacodynamics (PD) of RAAS-acting drugs including candidate genes for the pharmacogenomics (PGx) of ACE inhibitors, angiotensin receptor blockers (ARBs), renin inhibitor aliskiren and aldosterone receptor antagonists.
Source: PharmGKB (http://www.pharmgkb.org/do/serve?objId=PA2023&objCls=Pathway)

Interactions:
- Agt -> Angiotensin I (catalysed by Ren1)
- Angiotensin I -> Angiotensin II (catalysed by Ace)
- Angiotensin II -> Agtr1 (Agtr1b):Agtr2 complex
- Agtr1 (Agtr1b):Agtr2 complex -> Aldosterone (dashed line)
- Kng1 (Kng2) -> Bradykinin
- Bradykinin -> Bdkrb2 (catalysed by Ace)
- Bdkrb2 -> Nos3
- ACE Inhibitor -| Ace

Genes and proteins (8): Ace, Nos3, Kng2, Agt, Agtr1b, Agtr2, Ren, Bdkrb2

Metabolites: Bradykinin, Angiotensin I, Aldosterone, ACE Inhibitor, Angiotensin II

Diagram labels: Cell Membrane
References:
- Hamming I et al. (2007) The emerging role of ACE2 in physiology and disease. J Pathol. PMID 17464936